Fur - Alteromonadales
Alteromonadales, RegPrecise 3

Biological process: Iron homeostasis
Effector: Iron ion, (Fe2+)
Regulator family: FUR
Regulator type: Transcription factor
Regulation mode: repressor (activator)
Genomes: Pseudoalteromonas tunicata D2 (40 genes); Alteromonadales bacterium TW-7 (29 genes); Colwellia psychrerythraea 34H (18 genes); Idiomarina loihiensis L2TR (29 genes); Idiomarina baltica OS145 (21 genes); Pseudoalteromonas haloplanktis TAC125 (23 genes); Glaciecola sp. HTCC2999 (6 genes); Alteromonas macleodii 'Deep ecotype' (14 genes); Pseudoalteromonas atlantica T6c (31 genes)
Most common sites: AAATGATATTGATTATCATTT, AAATGAGAATGGCTATCATTA, AAACGCGAATCGTTTTCATTT, AAATGAGAATATATACTATTC, AAATGATAACAGTTATCATGC, AAATAATAACCATTATCAATT

Regulated gene orthologs, most conserved first:
- fbpA (Ferric iron ABC transporter, iron-binding protein): 9 of 9 genomes (PTD2_08484, ATW7_13143, CPS_1012, IL1059, OS145_11901, PSHAa2663, GHTCC_010100005814, MADE_00162, Patl_1596)
- fbpB (Ferric iron ABC transporter, permease protein): 9 of 9 genomes (PTD2_08489, ATW7_13148, CPS_1013, IL1060, OS145_11896, PSHAa2662, GHTCC_010100005809, MADE_00163, Patl_1597)
- fbpC (Ferric iron ABC transporter, ATP-binding protein): 9 of 9 genomes (PTD2_08494, ATW7_13153, CPS_1014, IL1061, OS145_11891, PSHAa2661, GHTCC_010100005804, MADE_00164, Patl_1598)
- fecA (TonB-dependent receptor; Outer membrane receptor for ferrienterochelin and colicins): 7 of 9 genomes (PTD2_15707, ATW7_03447, IL2393, OS145_08648, PSHAa2478, GHTCC_010100005799, Patl_3109)
- bfd (Bacterioferritin-associated ferredoxin): 7 of 9 genomes (PTD2_08349, ATW7_02487, CPS_1169, IL1065, GHTCC_010100007522, MADE_02744, Patl_1397)
- CPS_1855 (conserved protein of unknown function; putative membrane-associated protein): 6 of 9 genomes (PTD2_16666, ATW7_15879, CPS_1855, IL2502, OS145_04638, PSHAa2970)
- fhuE (TonB-dependent siderophore receptor): 6 of 9 genomes (PTD2_04291, CPS_2724, OS145_01627, PSHAa0695, MADE_00133, Patl_0311)
- pepSY (putative iron-regulated membrane protein): 6 of 9 genomes (PTD2_04296, ATW7_00895, CPS_2723, OS145_03095, PSHAb0287, Patl_3801)
- ATW7_15889 (Uncharacterized metal-binding protein): 5 of 9 genomes (PTD2_16676, ATW7_15889, IL2503, OS145_04643, PSHAa2972)
- COG4774 (Outer membrane receptor for monomeric catechols, TonB-dependent): 5 of 9 genomes (PTD2_20667, ATW7_00380, CPS_1347, PSHAb0512, Patl_3803)
- Patl_2402 (Ferric aerobactin receptor): 5 of 9 genomes (PTD2_01521, CPS_4213, OS145_03090, PSHAb0286, Patl_2402)
- bfr2 (Bacterioferritin, subunit 2): 5 of 9 genomes (PTD2_02826, CPS_1168, IL1066, OS145_11876, Patl_2076)
- bfr1 (Bacterioferritin subunit 1): 5 of 9 genomes (PTD2_02821, CPS_1167, IL1067, OS145_11881, Patl_2075)
- CPS_1856 (putative exported protein): 4 of 9 genomes (PTD2_16671, ATW7_15884, CPS_1856, PSHAa2971)
- ATW7_00890 (iron uptake protein): 4 of 9 genomes (PTD2_01631, ATW7_00890, CPS_0262, Patl_3802)
- hmuT (Hemin ABC transporter, periplasmic component): 4 of 9 genomes (PTD2_10203, IL0113, OS145_06449, Patl_1488)
- hmuU (Hemin ABC transporter, permease protein): 4 of 9 genomes (PTD2_10198, IL0114, OS145_06454, Patl_1489)
- hmuV (Hemin ABC transporter, ATP-binding protein): 4 of 9 genomes (PTD2_10193, IL0115, OS145_06459, Patl_1490)
- yfeK (Predicted iron-dependent peroxidase, Dyp-type family): 4 of 9 genomes (PTD2_08499, ATW7_12343, PSHAa2660, Patl_0493)
- ATW7_00900 (iron uptake protein): 3 of 9 genomes (PTD2_01621, ATW7_00900, CPS_0264)
- PF11449 (Predicted manganese transporter, 11 TMS): 3 of 9 genomes (PTD2_19380, ATW7_13233, PSHAa1629)
- fumC (Fumarate hydratase class II (EC 4.2.1.2)): 3 of 9 genomes (ATW7_16525, PSHAa0048, MADE_01603)
- Patl_1142 (TonB-dependent siderophore receptor): 3 of 9 genomes (ATW7_09161, PSHAb0279, Patl_1142)
- piuC (Iron-uptake factor PiuC): 3 of 9 genomes (CPS_3426, IL0759, OS145_07332)
- COG0748 (Putative heme iron utilization protein): 3 of 9 genomes (IL0116, OS145_06464, Patl_1491)
- irgA (TonB-dependent receptor; Outer membrane receptor for ferrienterochelin and colicins): 3 of 9 genomes (IL2490, OS145_04633, PSHAb0251)
- fpr (Ferredoxin--NADP(+) reductase (EC 1.18.1.2)): 3 of 9 genomes (IL2501, OS145_09243, Patl_2287)
- ahpCB (Alkyl hydroperoxide reductase protein C (EC 1.6.4.-)): 3 of 9 genomes (GHTCC_010100007527, MADE_02743, Patl_1398)
- ATW7_00730 (Siderophore biosynthesis L-2,4-diaminobutyrate decarboxylase): 2 of 9 genomes (PTD2_05445, ATW7_00730)
- ATW7_00735 (Siderophore biosynthesis protein, monooxygenase): 2 of 9 genomes (PTD2_05450, ATW7_00735)
- ATW7_00740 (Siderophore related permease): 2 of 9 genomes (PTD2_05455, ATW7_00740)
- CPS_4959 (Ferrichrome-iron receptor): 2 of 9 genomes (ATW7_15529, PSHAa0108)
- ftr1 (High-affinity Fe2+/Pb2+ permease): 2 of 9 genomes (IL0111, Patl_1058)
- piu (Putaive Fe-regulated protein B): 2 of 9 genomes (IL0069, Patl_3414)
- Patl_1817 (Uncharacterized protein conserved in bacteria): 2 of 9 genomes (IL1577, MADE_02492)
- COG4771 (Outer membrane receptor for ferrienterochelin, TonB-dependent): 2 of 9 genomes (MADE_01534, Patl_1486)
- COG3205 (membrane protein): 2 of 9 genomes (MADE_02392, Patl_0749)
- Patl_0871 (Siderophore-interacting protein): 2 of 9 genomes (MADE_03816, Patl_2259)
- CPS_0695 (Probable thiol oxidoreductase with 2 cytochrome c heme-binding sites): 1 of 9 genomes (PTD2_09074)
- irpA (Iron-regulated protein A precursor): 1 of 9 genomes (PTD2_09084)
- CPS_4762 (Ferric siderophore transport system, periplasmic binding protein TonB): 1 of 9 genomes (ATW7_11686)
- hugA (Heme transport protein): 1 of 9 genomes (CPS_1858)
- sodA (Manganese superoxide dismutase (EC 1.15.1.1)): 1 of 9 genomes (IL0798)
- fhuE_1 (Putative OMR family iron-siderophore receptor precursor): 1 of 9 genomes (IL1581)
- fhuA (Ferrichrome-iron receptor): 1 of 9 genomes (IL2514)
- MADE_01572 (TonB-dependent receptor, putative): 1 of 9 genomes (IL1576)
- piuB (Uncharacterized iron-regulated membrane protein; Iron-uptake factor PiuB): 1 of 9 genomes (Patl_3413)
